A human disease entry

[Genes]
- WRN (WRN RecQ like helicase)

[Networks]
- Double-strand break repair (nt06506)

Name of this disease: Werner syndrome
KEGG disease H01733
Category: Endocrine and metabolic disease

Werner syndrome (WS) is a premature aging disorder with a complex phenotype, which includes many age-related disorders that develop from puberty, including greying and thinning of the hair, bilateral cataract formation, type II diabetes mellitus, osteoporosis and atherosclerosis. WS patients also experience an increased risk of rare non-epithelial cancers, especially sarcomas. Death usually occurs in the fourth decade from cardiovascular compromise or cancer. WS is caused by mutations of WRN gene, that play a major role in genome stability, particularly during DNA replication and telomere metabolism.

[Parent group]
- Defects in RecQ helicases

[Classification]
- Human diseases in ICD-11 classification > 20 Developmental anomalies > Multiple developmental anomalies or syndromes > LD2B  Syndromes with premature ageing appearance as a major feature
- Pathway-based classification of diseases > Replication, repair and transcription > nt06506  Double-strand break repair

[Comment]
- Disorder of DNA repair system

[Cross-references]
- ICD-11: LD2B
- MeSH: D014898
- OMIM: 277700

[References]
- Mohaghegh P and Hickson ID. Premature aging in RecQ helicase-deficient human syndromes. Int J Biochem Cell Biol 34:1496-501 (2002) doi:10.1016/S1357-2725(02)00039-0
- Multani AS and Chang S. WRN at telomeres: implications for aging and cancer. J Cell Sci 120:713-21 (2007) doi:10.1242/jcs.03397
